Pathway figure: Interplay Between Coronavirus and Type I IFN Response
Paper: The Interplay Between Coronavirus and Type I IFN Response. Wenxiang Xue, et al. Front Microbiol. 2021;12:805472. PMC8934427, F2
Automatic matches of the figure's words to Homo sapiens gene names (unchecked): MAVS, IRF3, STAT2, IRF9, CA1

Caption: Summary of the mechanisms of coronaviruses antagonizing type I IFN system. (A) Inhibition of IFN induction. (B) Inhibition of the JAK-STAT pathway. (C) Manipulation of the host translation machinery. (D) Regulation of stress granules formation.
